eupafolin
Homo sapiens, Comparative Toxicogenomics Database, MeSH C503624

Interactions in context:
- eupafolin inhibits the reaction [Lipopolysaccharides results in increased phosphorylation of FOS protein] (PMID 24967690)
- eupafolin inhibits the reaction [Lipopolysaccharides results in increased phosphorylation of JUN protein] (PMID 24967690)
- eupafolin inhibits the reaction [Lipopolysaccharides results in increased phosphorylation of MAPK1 protein] (PMID 24967690)
- eupafolin inhibits the reaction [Lipopolysaccharides results in increased phosphorylation of MAPK3 protein] (PMID 24967690)
- eupafolin inhibits the reaction [Lipopolysaccharides results in increased phosphorylation of MAPK8 protein] (PMID 24967690)
- eupafolin inhibits the reaction [Lipopolysaccharides results in increased phosphorylation of MAPK9 protein] (PMID 24967690)
- eupafolin inhibits the reaction [Lipopolysaccharides affects the localization of NCF1 protein] (PMID 24967690)
- eupafolin inhibits the reaction [Lipopolysaccharides results in increased expression of PTGS2 mRNA] (PMID 24967690)
- eupafolin inhibits the reaction [Lipopolysaccharides results in increased expression of PTGS2 protein] (PMID 24967690)

Effects on cell and tissue processes:
- eupafolin inhibits the reaction [Lipopolysaccharides results in increased NAD(P)H oxidase H2O2-forming activity], in Dermis, Fibroblasts, Cell Line (PMID 24967690)
- eupafolin inhibits the reaction [Lipopolysaccharides results in increased reactive oxygen species metabolic process], in Dermis, Fibroblasts, Cell Line (PMID 24967690)
